AKIRIN2: pathway-derived functional interactions
Reactome functional interaction network. Organism: Homo sapiens.

AKIRIN2 is acted on by [expression control] SIX5.